Protein: NOP53 (NOP53 ribosome biogenesis factor)
Organism: Homo sapiens
Source: PhosphoSitePlus regulatory sites
Protein type: Nucleolus
UniProt: Q9NZM5

Modified sites with a known effect (2):
- S233 phosphorylation: ARLHTKPsQAPAVEV | domain Nop53 | function: protein degradation; molecular association, regulation; intracellular localization | process: apoptosis, induced | protein binding: RPL11 (disrupted) | PMID 27829214
- T289 phosphorylation: PATEQAAtQESTFQE | domain Nop53 | function: protein degradation; molecular association, regulation; intracellular localization | process: apoptosis, induced | protein binding: RPL11 (disrupted) | PMID 27829214
